Organism: Amia calva (Bowfin)

Sub-pathway: (S)-allantoin from urate
Step 3 of 3: 2-oxo-4-hydroxy-4-carboxy-5-ureidoimidazoline decarboxylase, gene urad, UniProt Q0ZDF7, EC 4.1.1.97
  5-hydroxy-2-oxo-4-ureido-2,5-dihydro-1H-imidazole-5-carboxylate + H(+) => (S)-allantoin + CO2 [RHEA:26301]
  Location: Peroxisome
  Function: Catalyzes the stereoselective decarboxylation of 2-oxo-4-hydroxy-4-carboxy-5-ureidoimidazoline (OHCU) to (S)-allantoin, a step in the uric acid degradation pathway following urate oxidation.

Pathway: urate degradation (purine metabolism) in Amia calva (Bowfin).
